Automatic matches of the figure's words to Homo sapiens gene names (unchecked): ADAM17, CTNNB1, TLE1, TCF4, CCND1, CCNF, BMP7, FUS, SET, RRM2, CDKN1A

Caption: Tumor suppressive role of HNF4α. Schematic diagram depicting the published mechanisms of the tumor suppressive role of HNF4α in cancer. (A) HNF4α is involved in EMT and stemness regulation through Wnt/β-catenin signalling pathway. (B) HNF4α is regulated by miRNAs, affecting the metabolic enzymes and cellular biology via NOTCH signalling pathway. (C) HNF4α could induce cell cycle arrest and inhibit cell proliferation by competing binding of p21 promotor region to c-Myc protein. (D) HNF4α regulates non-coding RNA expression to control the metastasis gene expression through YAP/Hippo pathway and NF-κB signalling. ADAM17, ADAM metallopeptidase domain 17; Bmp7, bone morphogenetic protein 7; CDKN1A, Cyclin Dependent Kinase Inhibitor 1A; EMT, epithelial-mesenchymal transition; Fus, FUS RNA binding protein; HNF4α, hepatocyte nuclear receptor 4 α; miR, microRNA; Rrm2, ribonucleotide reductase regulatory subunit M2; Set, SET nuclear proto-oncogene.
Paper: Controversial roles of hepatocyte nuclear receptor 4 α on tumorigenesis. Zhu Wang, et al. Oncol Lett. 2021 May;21(5):356. PMC7968000, F3
Pathway figure: Tumor suppressive role of HNF4A
